DTTP biosynthesis in Clostridium beijerinckii (strain ATCC 51743 / NCIMB 8052) (Clostridium acetobutylicum)

Class: Pyrimidine metabolism

Member: Thymidylate synthase, gene thyA (Cbei_4952), UniProt A6M378, EC 2.1.1.45
  dUMP + (6R)-5,10-methylene-5,6,7,8-tetrahydrofolate = 7,8-dihydrofolate + dTMP [RHEA:12104]
  Location: Cytoplasm
  Evidence for the pathway: by sequence model
